MNXR112766: R09336

Reaction: epsilon-Rhodomycin T (MNXM11498) = epsilon-rhodomycinone (MNXM6478)
Not balanced or not checked.
Compounds:
- epsilon-Rhodomycin T (MNXM11498; chebi:81877), C30H35NO11, charge 0, SMILES CC[C@@]1(O)C[C@H](O[C@H]2C[C@H](N(C)C)[C@H](O)[C@H](C)O2)C2=C(O)C3=C(C(=O)C4=CC=CC(O)=C4C3=O)C(O)=C2[C@H]1C(=O)OC
- epsilon-rhodomycinone (MNXM6478; chebi:75291), C22H20O9, charge 0, SMILES CC[C@@]1(O)C[C@H](O)C2=C(C(O)=C3C(=O)C4=C(C(=O)C3=C2O)C(O)=CC=C4)[C@H]1C(=O)OC

The same reaction in each source database:
- KEGG R09336: epsilon-Rhodomycinone <=> epsilon-Rhodomycin T
- ModelSEED rxn16177 (R09336): epsilon-Rhodomycinone = epsilon-Rhodomycin T
